Irani2015 - Genome-scale metabolic model of P.pastoris N-glycosylation (BioModels BIOMD0000001096): Terpenoid backbone biosynthesis
Organism: Komagataella pastoris
11 reactions and 11 genes.

1. (R)-Mevalonate:NADP+ oxidoreductase (CoA acylating)
   2 H+_H + 2 NADPH_C21H30N7O17P3 + (S)-3-Hydroxy-3-methylglutaryl-CoA_C27H44N7O20P3S -> CoA_C21H36N7O16P3S + 2 NADP+_C21H28N7O17P3 + (R)-Mevalonate_C6H12O4  (cytosol)
   Genes: PAS_chr2-2_0230

2. ATP:(R)-mevalonate 5-phosphotransferase
   ATP_C10H16N5O13P3 + (R)-Mevalonate_C6H12O4 -> ADP_C10H15N5O10P2 + (R)-5-Phosphomevalonate_C6H13O7P  (cytosol)
   Genes: PAS_chr1-3_0187

3. ATP:(R)-5-phosphomevalonate phosphotransferase
   ATP_C10H16N5O13P3 + (R)-5-Phosphomevalonate_C6H13O7P -> ADP_C10H15N5O10P2 + (R)-5-Diphosphomevalonate_C6H14O10P2  (cytosol)
   Genes: PAS_chr2-2_0318

4. ATP:(R)-5-diphosphomevalonate carboxy-lyase (adding ATP;
   ATP_C10H16N5O13P3 + (R)-5-Diphosphomevalonate_C6H14O10P2 -> ADP_C10H15N5O10P2 + Orthophosphate_H3O4P + CO2_CO2 + Isopentenyl diphosphate_C5H12O7P2  (cytosol)
   Genes: PAS_chr1-4_0003

5. Coq1
   2 Isopentenyl diphosphate_C5H12O7P2 + Geranylgeranyl diphosphate_C20H36O7P2 -> 2 Diphosphate_H4O7P2 + all-trans-Hexaprenyl diphosphate_C30H52O7P2  (cytosol)
   Genes: (PAS_chr3_0291) or (PAS_chr4_0819)

6. Dimethylallyl-diphosphate:isopentenyl-diphosphate
   Dimethylallyl diphosphate_C5H12O7P2 + Isopentenyl diphosphate_C5H12O7P2 -> Diphosphate_H4O7P2 + Geranyl diphosphate_C10H20O7P2  (cytosol)
   Genes: (PAS_chr1-4_0314) or (PAS_chr3_1007)

7. Geranyl-diphosphate:isopentenyl-diphosphate geranyltrans-transferase
   Isopentenyl diphosphate_C5H12O7P2 + Geranyl diphosphate_C10H20O7P2 -> Diphosphate_H4O7P2 + trans,trans-Farnesyl diphosphate_C15H28O7P2  (cytosol)
   Genes: (PAS_chr1-4_0314) or (PAS_chr3_1007)

8. trans,trans-Farnesyl-diphosphate:isopentenyl-diphosphate
   trans,trans-Farnesyl diphosphate_C15H28O7P2 + Isopentenyl diphosphate_C5H12O7P2 -> Diphosphate_H4O7P2 + Geranylgeranyl diphosphate_C20H36O7P2  (cytosol)
   Genes: PAS_chr3_1007

9. Farnesyl diphosphate:Isopentenyl diphosphate farnesyl cistransferase
   trans,trans-Farnesyl diphosphate_C15H28O7P2 + 17 Isopentenyl diphosphate_C5H12O7P2 -> 17 Diphosphate_H4O7P2 + Dehydrodolichol diphosphate_C20H36O7P2(C5H8)n  (cytosol)
   Genes: (PAS_chr4_0818) or (PAS_chr1-1_0424)

10. Dehydrodolichol diphosphate
   Dehydrodolichol diphosphate_C20H36O7P2(C5H8)n <-> Dolichyl diphosphate_C20H38O7P2(C5H8)n  (cytosol)

11. Isopentenyl-diphosphate delta3-delta2-isomerase
   Isopentenyl diphosphate_C5H12O7P2 -> Dimethylallyl diphosphate_C5H12O7P2  (cytosol)
   Genes: PAS_chr1-4_0429